C19orf25: innate immunity interactions
Curated in InnateDB. Organism: Homo sapiens.

C19orf25 interacts with CCDC85B (physical association). pull down, T cell, embryonic kidney cell line, PMID 16189514; affinity chromatography technology, PMID 16189514